Organism: Komagataella phaffii GS115
Source: YEASTRACT+
Targets: 6 genes: 0 with DNA binding evidence, 6 with expression evidence, 0 with both
Sign: positive means that the factor raises the gene's expression

RT-PCR - wt vs TF mutant (indirect evidence; PMID 25088995). Strain GS115. Condition: Cells cultured in minimal (YNB) medium supplemented with 2% methanol. Genes positively regulated (6):
PAS_chr1-4_0349, PAS_chr2-2_0186, PAS_chr3_0932, PAS_chr3_1028, PAS_chr4_0794, PAS_chr4_0821

RT-PCR - wt vs TF mutant (indirect evidence; PMID 25088995). Strain GS115. Condition: Cells cultured in nutrient-rich (YP) medium supplemented with 2% methanol. Genes positively regulated (6):
PAS_chr1-4_0349, PAS_chr2-2_0186, PAS_chr3_0932, PAS_chr3_1028, PAS_chr4_0794, PAS_chr4_0821

Regulon: PAS_chr2-1_0090 regulon
Systematic name: PAS_chr2-1_0090
Product: tRNA methyltransferase, localizes to both the nucleus and mitochondrion to produce the modified base
